p-cymene degradation to p-cumate (MetaCyc pathway)

4 reactions in ModelSEED biochemistry, ordered through shared intermediates.

1. NADH + O2 + H+ + p-Cymene => H2O + NAD + p-Cumic alcohol
  R05266, rxn03578; EC 1.14.13.-
2. NAD + p-Cumic alcohol <=> NADH + H+ + Cuminaldehyde
  p-cumic alcohol:NAD+ oxidoreductase, rxn03547; EC 1.1.1.90, 1.1.1.M33; dG'0 6.9 +/- 0.3 kcal/mol (eQuilibrator)
3. H2O + NAD + Cuminaldehyde => NADH + 2 H+ + p-Cumate
  p-cumic aldehyde:NAD+ oxidoreductase, rxn03550; EC 1.2.1.29; dG'0 -8.6 +/- 0.4 kcal/mol (eQuilibrator)
4. O2 + 2 H+ + p-Cymene + 2 Reduced-ferredoxins <=> H2O + p-Cumic alcohol + 2 Oxidized-ferredoxins
  p-cymene methyl hydroxylase, rxn42816; EC 1.14.15.25

Classes: Aromatic Compound Degradation; Degradation/Utilization/Assimilation

Contained in: p-cymene degradation